# HcpR regulon

Organism: Thermotoga petrophila RKU-1
Source: RegPrecise 3
Regulator type: Transcription factor
Regulation mode: activator
Size: 2 genes in 2 operons
Method: comparative genomics reconstruction; positions are relative to the first gene's start codon

Regulated operons:
- hcpR. Site: TCTGTAACAATTGTTACGAG at -28 (score 6.3). Genes: hcpR (Tpet_1578): Transcriptional regulator HcpR, Crp/Fnr family.
- hcp. Site: CTCGTAACAATTGTTACAGA at -81 (score 6.3). Genes: hcp (Tpet_1577): Hydroxylamine reductase (EC 1.7.-.-).

Biological process: Nitrosative stress response
Effector: Nitric oxide
Regulator family: CRP
Regulator locus tag: Tpet_1578
Regulog: HcpR - Thermotogales
